MNXR170668: beta-1,3-galactosyl-O-glycosyl-glycoprotein beta-1,3-N-acetylglucosaminyltransferase

Reaction: a 3-O-{beta-D-galactosyl-(1->3)-[N-acetyl-beta-D-glucosaminyl-(1->6)]-N-acetyl-alpha-D-galactosaminyl}-L-threonyl-[protein] (MNXM1090887) + UDP-N-acetyl-alpha-D-glucosamine (MNXM1104529) = 3-O-{beta-D-GlcNAc-(1->3)-beta-D-Gal-(1->3)-[beta-D-GlcNAc-(1->6)]-alpha-D-GalNAc}-L-threonyl-[protein] (MNXM1090889) + UDP (MNXM1102128)
Not balanced or not checked.
Compounds:
- a 3-O-{beta-D-galactosyl-(1->3)-[N-acetyl-beta-D-glucosaminyl-(1->6)]-N-acetyl-alpha-D-galactosaminyl}-L-threonyl-[protein] (MNXM1090887; rheaG:14420)
- UDP-N-acetyl-alpha-D-glucosamine (MNXM1104529; chebi:57705), C17H25N3O17P2, charge -2, SMILES CC(=O)N[C@H]1[C@@H](OP(=O)([O-])OP(=O)([O-])OC[C@H]2O[C@@H](N3C=CC(=O)NC3=O)[C@H](O)[C@@H]2O)O[C@H](CO)[C@@H](O)[C@@H]1O
- 3-O-{beta-D-GlcNAc-(1->3)-beta-D-Gal-(1->3)-[beta-D-GlcNAc-(1->6)]-alpha-D-GalNAc}-L-threonyl-[protein] (MNXM1090889; rheaG:14422)
- UDP (MNXM1102128; chebi:58223), C9H11N2O12P2, charge -3, SMILES O=C1C=CN([C@@H]2O[C@H](COP(=O)([O-])OP(=O)([O-])[O-])[C@@H](O)[C@H]2O)C(=O)N1
EC numbers: 2.4.1.146 (beta-1,3-galactosyl-O-glycosyl-glycoprotein beta-1,3-N-acetylglucosaminyltransferase)

The same reaction in each source database:
- Rhea 56224: a 3-O-{beta-D-galactosyl-(1->3)-[N-acetyl-beta-D-glucosaminyl-(1->6)]-N-acetyl-alpha-D-galactosaminyl}-L-threonyl-[protein] + UDP-N-acetyl-alpha-D-glucosamine = 3-O-{beta-D-GlcNAc-(1->3)-beta-D-Gal-(1->3)-[beta-D-GlcNAc-(1->6)]-alpha-D-GalNAc}-L-threonyl-[protein] + UDP + H(+)
